Reaction: H+ + NADPH + Glutathione amide disulfide <-> NADP+ + 2 Glutathione amide (SABIO-RK)

Chromatium gracile: glutathione amide reductase (EC 1.8.1.16), garB (D0VWY5). Source: Characterization of glutathione amide reductase from Chromatium gracile. Identification of a novel thiol peroxidase (Prx/Grx) fueled by glutathione amide redox cycling (PMID 11399772).
  - H+ + NADPH + Glutathione amide disulfide => NADP+ + Glutathione amide; cofactor FAD; rate law Michaelis-Menten; recombinant; pH 7.1, 25 °C; Km(NADPH) 0.00198 ± 0.0001 M, kcat/Km(NADPH) 6800 M^-1 s^-1, concentration(Glutathione amide disulfide) 0.0005 M, kcat 13.42 ± 0.4 s^-1